Organisms with evidence: Arabidopsis thaliana
Source: PlantCyc 17.0

Steps:
1. L-tryptophan + dioxygen + a reduced [NADPH-hemoprotein reductase] => N2-hydroxy-L-tryptophan + an oxidized [NADPH-hemoprotein reductase] + H2O + H+
   enzyme: L-tryptophan N-monooxygenase [Arabidopsis thaliana], encoded by AT4G39950; located in chloroplast; evidence: PMID 15148388, 10681464, 10922360, 12464638. Note: CYP79B2 and CYP79B3 are involved in both glucosinolate biosynthesis and auxin biosynthesis. Single mutants have significantly reduced indolic glucosinolates, whereas double mutants have un-detectable indolic glucosinolates and decreased level of IAA. Recently, it was shown that double mutants were also devoid of camalexin, suggesting CYP79B2 and CYP79B3 are also involved in camalexin biosynthesis. Labeling experiments with indole-3-acetaldoxime confirmed that this intermediate is incorporated into camalexin. The induction of CYP79B2 but not CYP79B3 transcripts is closely correlated with camalexin biosynthesis, suggesting CYP79B2 plays an important role in camalexin biosynthesis.
   enzyme: L-tryptophan N-monooxygenase [Arabidopsis thaliana], encoded by AT2G22330; evidence: PMID 15148388, 12464638, 10681464. Note: CYP79B3 and CYP79B2 are involved in both glucosinolate biosynthesis and auxin biosynthesis. Single mutants have significantly reduced indolic glucosinolates, whereas double mutants have un-detectable indolic glucosinolates and reduced IAA. Recently, it was shown that double mutants were also devoid of camalexin, suggesting CYP79B2 and CYP79B3 are also involved in camalexin biosynthesis. Labeling experiments with indole-3-acetaldoxime confirmed that this intermediate is incorporated into camalexin. The induction of CYP79B2 but not CYP79B3 transcripts is closely correlated with camalexin biosynthesis, suggesting CYP79B2 plays an important role in camalexin biosynthesis.
2. N2-hydroxy-L-tryptophan + dioxygen + a reduced [NADPH-hemoprotein reductase] => N2,N2-dihydroxy-L-tryptophan + an oxidized [NADPH-hemoprotein reductase] + H2O
   enzyme: N-hydroxy-L-tryptophan monooxygenase [Arabidopsis thaliana], encoded by AT4G39950; located in chloroplast; evidence: PMID 15148388, 10681464, 10922360, 12464638. Note: CYP79B2 and CYP79B3 are involved in both glucosinolate biosynthesis and auxin biosynthesis. Single mutants have significantly reduced indolic glucosinolates, whereas double mutants have un-detectable indolic glucosinolates and decreased level of IAA. Recently, it was shown that double mutants were also devoid of camalexin, suggesting CYP79B2 and CYP79B3 are also involved in camalexin biosynthesis. Labeling experiments with indole-3-acetaldoxime confirmed that this intermediate is incorporated into camalexin. The induction of CYP79B2 but not CYP79B3 transcripts is closely correlated with camalexin biosynthesis, suggesting CYP79B2 plays an important role in camalexin biosynthesis.
   enzyme: N-hydroxy-L-tryptophan monooxygenase [Arabidopsis thaliana], encoded by AT2G22330; evidence: PMID 15148388, 12464638, 10681464. Note: CYP79B3 and CYP79B2 are involved in both glucosinolate biosynthesis and auxin biosynthesis. Single mutants have significantly reduced indolic glucosinolates, whereas double mutants have un-detectable indolic glucosinolates and reduced IAA. Recently, it was shown that double mutants were also devoid of camalexin, suggesting CYP79B2 and CYP79B3 are also involved in camalexin biosynthesis. Labeling experiments with indole-3-acetaldoxime confirmed that this intermediate is incorporated into camalexin. The induction of CYP79B2 but not CYP79B3 transcripts is closely correlated with camalexin biosynthesis, suggesting CYP79B2 plays an important role in camalexin biosynthesis.
3. H+ + N2,N2-dihydroxy-L-tryptophan => (E)-(indol-3-yl)acetaldehyde oxime + CO2 + H2O (spontaneous)
   enzyme: N,N-dihydroxy-L-tryptophan decarboxylase [Arabidopsis thaliana], encoded by AT4G39950; located in chloroplast; evidence: PMID 15148388, 10681464, 10922360, 12464638. Note: CYP79B2 and CYP79B3 are involved in both glucosinolate biosynthesis and auxin biosynthesis. Single mutants have significantly reduced indolic glucosinolates, whereas double mutants have un-detectable indolic glucosinolates and decreased level of IAA. Recently, it was shown that double mutants were also devoid of camalexin, suggesting CYP79B2 and CYP79B3 are also involved in camalexin biosynthesis. Labeling experiments with indole-3-acetaldoxime confirmed that this intermediate is incorporated into camalexin. The induction of CYP79B2 but not CYP79B3 transcripts is closely correlated with camalexin biosynthesis, suggesting CYP79B2 plays an important role in camalexin biosynthesis.
   enzyme: N,N-dihydroxy-L-tryptophan decarboxylase [Arabidopsis thaliana], encoded by AT2G22330; evidence: PMID 15148388, 12464638, 10681464. Note: CYP79B3 and CYP79B2 are involved in both glucosinolate biosynthesis and auxin biosynthesis. Single mutants have significantly reduced indolic glucosinolates, whereas double mutants have un-detectable indolic glucosinolates and reduced IAA. Recently, it was shown that double mutants were also devoid of camalexin, suggesting CYP79B2 and CYP79B3 are also involved in camalexin biosynthesis. Labeling experiments with indole-3-acetaldoxime confirmed that this intermediate is incorporated into camalexin. The induction of CYP79B2 but not CYP79B3 transcripts is closely correlated with camalexin biosynthesis, suggesting CYP79B2 plays an important role in camalexin biosynthesis.
4. (E)-(indol-3-yl)acetaldehyde oxime + a reduced [NADPH-hemoprotein reductase] + dioxygen => 1-(1H-indol-3-yl)-2-aci-nitroethane + an oxidized [NADPH-hemoprotein reductase] + H2O
   enzyme: CYP83B1 monooxygenase [Arabidopsis thaliana], gene not recorded; evidence: PMID 12970475, 11553739, 11158532. Note: Both CYP83B1 and CYP83A1 can metabolize aldoximes and produce corresponding thiohydroxamic acids. CYP83B1 more efficiently metabolizes tryptophan-derived aldoximes, whereas CYP83A1 more efficiently metabolizes aldoximes derived from chain-elongated methionine.
5. 1-(1H-indol-3-yl)-2-aci-nitroethane + glutathione => (Z)-1-(glutathion-S-yl)-N-hydroxy-2-(1H-indol-3-yl)ethan-1-imine + H2O (spontaneous)
6. (Z)-1-(glutathion-S-yl)-N-hydroxy-2-(1H-indol-3-yl)ethan-1-imine + H2O => (Z)-1-(L-cysteinylglycin-S-yl)-N-hydroxy-2-(1H-indol-3-yl)ethan-1-imine + L-glutamate (EC 3.4.19.16)
   no enzyme is linked to this step in the database
7. (Z)-1-(L-cysteinylglycin-S-yl)-N-hydroxy-2-(1H-indol-3-yl)ethan-1-imine + H2O => (Z)-1-(L-cystein-S-yl)-N-hydroxy-2-(1H-indol-3-yl)ethan-1-imine + glycine (EC 3.4.13.23)
   no enzyme is linked to this step in the database
8. (Z)-1-(L-cystein-S-yl)-N-hydroxy-2-(1H-indol-3-yl)ethan-1-imine + H2O => (Z)-2-(1H-indol-3-yl)-1-thioacetohydroximate + pyruvate + ammonium + H+ (EC 4.4.1.13)
   no enzyme is linked to this step in the database
9. (Z)-1-(L-cysteinylglycin-S-yl)-N-hydroxy-2-(1H-indol-3-yl)ethan-1-imine + H2O => H+ + (Z)-2-(1H-indol-3-yl)-1-thioacetohydroximate + L-seryl-glycine (EC 4.4.1)
   enzyme: alkylthiohydroximate C-S lyase [Arabidopsis thaliana], encoded by AT2G20610; evidence: PMID 14871316. Note: Three lines of evidence were shown to indicate SUR1 is a C-S lyase in glucosinolate biosynthesis: 1) in vivo feeding experiment to the SUR1 mutant plant with p-hydroxyphenylacetaldoxime accumulated the expected C-S lyase substrate S-(p-hydroxyphenylacetohydroximoyl)-L-cysteine; 2) the SUR1 mutant accumulates much less of all glucosinolates measured, compared with the wild type plants, including methionine-, tryptophan- and phenylalanine-derived glucosinolates. It indicates that SUR1 is involved in the C-S lyase step for all glucosinolate biosynthesis; 3) the enzyme activity was further confirmed with the recombinant protein in E. coli, with a commonly used C-S lyase substrate djenkolic acid.
   follows step 6
10. UDP-α-D-glucose + (Z)-2-(1H-indol-3-yl)-1-thioacetohydroximate => desulfoglucobrassicin + UDP (EC 2.4.1.195)
   enzyme: UDP-glucose:thiohydroximate S-glucosyltransferase [Arabidopsis thaliana], encoded by AT1G24100; evidence: PMID 15584955. Note: The recombinant enzyme was in vitro assayed with the commercially available substrate phenylacetothiohydroximate. And the product was confirmed as the expected desulfobenzylglucosinolate. UGT74B1 does not act with IAA, or salicylic acid. The UGT74B1 mutant accumulates less than half of all glucosinolates measured, compared with the wild type plants, including methionine-, tryptophan- and phenylalanine-derived glucosinolates. It indicates that UGT74B1 is involved in the glucosylation step for all glucosinolate biosynthesis.
   follows step 8
11. desulfoglucobrassicin + 3'-phosphoadenylyl-sulfate => adenosine 3',5'-bisphosphate + H+ + glucobrassicin (EC 2.8.2.24)
   enzyme: indolylmethyldesulfoglucosinolate sulfotransferase [Arabidopsis thaliana], encoded by AtSOT18 (AT1G74090); located in cytoplasm; evidence: PMID 15358770, 16367753, 19077143. Note: Three sulfotransferases have been identified to specifically catalyze the sulfo transferring reaction involved in glucosinolate biosynthesis. Substrate specificity varies among the three genes in the same ecotype (C24) and between ecotypes (C24 versus Col). AtSOT16 (C24) has broad substrate specificities. Tryptophan and phenylalanine-derived desulfoglucosinolates (desulfoGS) are the best substrates. Also accepts methionine-derived desulfoGS of chain length C3, C4, C5, C6, C7 and C8, although at much lower activities. AtSOT17 (C24) has narrow substrate specificities. Does not act upon tryptophan-derived desulfoGS. Phenylalanine-derived benzyldesulfoglucosinolate is the best substrate. Also accepts methionine derived desulfoGS but has a strong preference for longer side chains, C6, C7 and C8. AtSOT18 (C24) also has narrow substrate specificities. Does not act upon tryptophan-derived desulfoGS. Accepts phenylalanine-derived desulfoGS. Also accepts methionine derived desulfoGS but has a strong preference of longer side chains, C6, C7 and C8. AtSOT18 (Col) has broad substrate specificities with trytophan, phenylalanine and methionine-derived desulfoGS. Here the enzyme data of AtSOT18 came from the Col ecotype.
   enzyme: indole-3-methyl-desulfoglucosinolate sulfotransferase [Arabidopsis thaliana], encoded by AtSOT16 (AT1G74100); located in cytoplasm; evidence: PMID 15358770, 16367753, 19077143. Note: Three sulfotransferases have been identified to specifically catalyze the sulfo transferring reaction involved in glucosinolate biosynthesis. Substrate specificity varies among the three genes in the same ecotype (C24) and between ecotypes (C24 versus Col). AtSOT16 (C24) has broad substrate specificities. Tryptophan and phenylalanine-derived desulfoglucosinolates (desulfoGS) are the best substrates. Also accepts methionine-derived desulfoGS of chain length C3, C4, C5, C6, C7 and C8, although at much lower activities. AtSOT17 (C24) has narrow substrate specificities. Does not act upon tryptophan-derived desulfoGS. Phenylalanine-derived benzyldesulfoglucosinolate is the best substrate. Also accepts methionine derived desulfoGS but has a strong preference for longer side chains, C6, C7 and C8. AtSOT18 (C24) also has narrow substrate specificities. Does not act upon tryptophan-derived desulfoGS. Accepts phenylalanine-derived desulfoGS. Also accepts methionine derived desulfoGS but has a strong preference of longer side chains, C6, C7 and C8. AtSOT18 (Col) has broad substrate specificities with trytophan, phenylalanine and methionine-derived desulfoGS. Here, the enzyme data of AtSOT16 came from the C24 ecotype.
12. glucobrassicin + dioxygen + a reduced [NADPH-hemoprotein reductase] => 4-hydroxyglucobrassicin + an oxidized [NADPH-hemoprotein reductase] + H2O (EC 1.14.13)
   enzyme: CYP81F3 monooxygenase [Arabidopsis thaliana], encoded by AT4G37400; evidence: PMID 21317374. Note: In Arabidopsis, there are four members in the CYP81F subfamily. Heterologous expression and enzyme assay indicated that all four catalyzed the conversion of I3M to 1OH-I3M. However, Genetics data indicated that CYP81F4 is mainly responsible for the generation of 1MO-I3M, the downstream methylated product of 1OH-I3M, in vivo. 1MO-I3M was virtually absent in CYP81F4 knockout mutants. CYP81F1, CYP81F2 and CYP81F3, but not CYP81F4, catalyzed the conversion of I3M to 4OH-I3M. But mutant glucosinolate profiling data only supported the in vivo role of CYP81F2 and CYP81F3. The biological role of CYP81F1 remains to be identified.
   enzyme: CYP81F2 monooxygenase [Arabidopsis thaliana], encoded by AT5G57220; evidence: PMID 21317374. Note: In Arabidopsis, there are four members in the CYP81F subfamily. Heterologous expression and enzyme assay indicated that all four catalyzed the conversion of I3M to 1OH-I3M. However, Genetics data indicated that CYP81F4 is mainly responsible for the generation of 1MO-I3M, the downstream methylated product of 1OH-I3M, in vivo. 1MO-I3M was virtually absent in CYP81F4 knockout mutants. CYP81F1, CYP81F2 and CYP81F3, but not CYP81F4, catalyzed the conversion of I3M to 4OH-I3M. But mutant glucosinolate profiling data only supported the in vivo role of CYP81F2 and CYP81F3. The biological role of CYP81F1 remains to be identified.
   enzyme: CYP81F1 monooxygenase [Arabidopsis thaliana], encoded by AT4G37430; evidence: PMID 21317374. Note: In Arabidopsis, there are four members in the CYP81F subfamily. Heterologous expression and enzyme assay indicated that all four catalyzed the conversion of I3M to 1OH-I3M. However, Genetics data indicated that CYP81F4 is mainly responsible for the generation of 1MO-I3M, the downstream methylated product of 1OH-I3M, in vivo. 1MO-I3M was virtually absent in CYP81F4 knockout mutants. CYP81F1, CYP81F2 and CYP81F3, but not CYP81F4, catalyzed the conversion of I3M to 4OH-I3M. But mutant glucosinolate profiling data only supported the in vivo role of CYP81F2 and CYP81F3. The biological role of CYP81F1 remains to be identified.
13. S-adenosyl-L-methionine + 4-hydroxyglucobrassicin => 4-methoxyglucobrassicin + S-adenosyl-L-homocysteine + H+ (EC 2.1.1)
   enzyme: indole glucosinolate methyltransferase [Arabidopsis thaliana], encoded by IGMT2 (AT1G21120), IGMT1 (AT1G21100)
14. glucobrassicin + dioxygen + a reduced [NADPH-hemoprotein reductase] => 1-hydroxyglucobrassicin + an oxidized [NADPH-hemoprotein reductase] + H2O (EC 1.14.14)
   enzyme: CYP81F4 monooxygenase [Arabidopsis thaliana], encoded by AT4G37410
   follows step 11
15. S-adenosyl-L-methionine + 1-hydroxyglucobrassicin => neoglucobrassicin + S-adenosyl-L-homocysteine + H+ (EC 2.1.1)
   enzyme: indole glucosinolate methyltransferase [Arabidopsis thaliana], encoded by IGMT5 (AT1G76790)

Genes (13): AT4G39950, AT2G22330, AT2G20610, AT1G24100, AtSOT18, AtSOT16, AT4G37400, AT5G57220, AT4G37430, IGMT2, IGMT1, AT4G37410, IGMT5

This is the pathway glucosinolate biosynthesis from tryptophan

Identifier: PWY-601
Pathway class: Glucosinolate Biosynthesis
Expected taxonomic range: Brassicales
References: PMID 12049923, 12464638, 10681464, 10922360, 12970475, 19483696, 20303821

Summary:
Glucosinolates are secondary metabolites in the order of Capparales that includes families such as Brassicaceae. Glucosinolates are stored in the vacuole and come into contact with the enzyme myrosinase upon breakage of the cell. Myrosinase de-glucosylates the glucosinolates which causes them to re-arrange into nitriles, isothiocyanates and thiocyanates. The precise product that is formed depends on the glucosinolate and whether an epithiospecifier protein is present. The breakdown products give the typical sharp taste and odor to many of the members of brassicaceae that are used as spices such as raddish and mustard. Arabidopsis has been shown to accumulate at least 23 different glucosinolates; they accumulate in both seeds and leaves. Glucosinolates are grouped into aliphatic, aromatic, and indolic glucosinolates, depending on whether they are derived from methionine, phenylalanine and tyrosine, or tryptophan. For an excellent review, see [PMID 12049923]. Indolylmethyl glucosinolates are found mainly in leaves. The conversion of aldoxime to thiohydroximate in glucosinolate biosynthesis involves the incorporation of reduced sulfur. Cysteine was previously suggested to be the sulfur-donor. Recent evidence indicates, however, glutathione is more likely to be the sulfur-donating molecule [PMID 19483696].
